MNXR139324: bilirubin beta-diglucuronide glucuronosohydrolase

Reaction: 3 Reduced acceptor + bilirubin IXalpha bis-beta-D-glucuronoside + 2 H2O = 2 D-glucuronate + D-Urobilinogen + 3 Acceptor
Not balanced or not checked.
Compounds:
- Reduced acceptor (MNXM1102419; keggC:C00030)
- bilirubin IXalpha bis-beta-D-glucuronoside (MNXM1104084; chebi:58471), C45H50N4O18, charge -2, SMILES C=CC1=C(C)/C(=C\C2=C(C)C(CCC(=O)O[C@@H]3O[C@H](C(=O)[O-])[C@@H](O)[C@H](O)[C@H]3O)=C(CC3=C(CCC(=O)O[C@@H]4O[C@H](C(=O)[O-])[C@@H](O)[C@H](O)[C@H]4O)C(C)=C(/C=C4/NC(=O)C(C)=C4C=C)N3)N2)NC1=O
- H2O (WATER; mnx:WATER), H2O, charge 0, SMILES [H]O[H]
- D-glucuronate (MNXM1105765; chebi:58720), C6H9O7, charge -1, SMILES O=C([O-])[C@H]1OC(O)[C@H](O)[C@@H](O)[C@@H]1O
- D-Urobilinogen (MNXM3249; chebi:4260), C33H42N4O6, charge 0, SMILES C=CC1=C(C)C(CC2=C(C)C(CCC(=O)O)=C(CC3=C(CCC(=O)O)C(C)=C(CC4NC(=O)C(C)=C4CC)N3)N2)NC1=O
- Acceptor (MNXM8975; keggC:C00028)
EC numbers: 1.-.-.-; 3.2.1.31 (beta-glucuronidase)

The same reaction in each source database:
- KEGG R04979 (bilirubin beta-diglucuronide glucuronosohydrolase): Bilirubin beta-diglucuronide + 2 H2O + 3 Reduced acceptor <=> D-Urobilinogen + 2 D-Glucuronate + 3 Acceptor
